RICH1/AMOT polarity complex, Flag-Rich1 precipitated

Organism: Homo sapiens

Subunits:
Angiomotin (AMOT, UniProt Q4VCS5). Plays a central role in tight junction maintenance via the complex formed with ARHGAP17, which acts by regulating the uptake of polarity proteins at tight junctions. Appears to regulate endothelial cell migration and tube formation. May also play a role in the assembly of endothelial cell-cell junctions.
Rho GTPase-activating protein 17 (ARHGAP17, UniProt Q68EM7). Rho GTPase-activating protein involved in the maintenance of tight junction by regulating the activity of CDC42, thereby playing a central role in apical polarity of epithelial cells. Specifically acts as a GTPase activator for the CDC42 GTPase by converting it to an inactive GDP-bound state. The complex formed with AMOT acts by regulating the uptake of polarity proteins at tight junctions, possibly by deciding whether tight junction transmembrane proteins are recycled back to the plasma membrane or sent elsewhere. Participates in the Ca(2+)-dependent regulation of exocytosis, possibly by catalyzing GTPase activity of Rho family proteins and by inducing the reorganization of the cortical actin filaments. Acts as a GTPase activator in vitro for RAC1.
F-actin-capping protein subunit beta (CAPZB, UniProt P47756). F-actin-capping proteins bind in a Ca(2+)-independent manner to the fast growing ends of actin filaments (barbed end) thereby blocking the exchange of subunits at these ends. Unlike other capping proteins (such as gelsolin and severin), these proteins do not sever actin filaments. Plays a role in the regulation of cell morphology and cytoskeletal organization.
CD2-associated protein (CD2AP, UniProt Q9Y5K6). Seems to act as an adapter protein between membrane proteins and the actin cytoskeleton. In collaboration with CBLC, modulates the rate of RET turnover and may act as regulatory checkpoint that limits the potency of GDNF on neuronal survival. Controls CBLC function, converting it from an inhibitor to a promoter of RET degradation. May play a role in receptor clustering and cytoskeletal polarity in the junction between T-cell and antigen-presenting cell. May anchor the podocyte slit diaphragm to the actin cytoskeleton in renal glomerolus. Also required for cytokinesis.
InaD-like protein (INADL, UniProt Q8NI35). Scaffolding protein that may bring different proteins into adjacent positions at the cell membrane. May regulate protein targeting, cell polarity and integrity of tight junctions. May regulate the surface expression and/or function of ASIC3 in sensory neurons.
MAGUK p55 subfamily member 5 (MPP5, UniProt Q8N3R9). May play a role in tight junctions biogenesis and in the establishment of cell polarity in epithelial cells. May modulate SC6A1/GAT1-mediated GABA uptake by stabilizing the transporter. Required for localization of EZR to the apical membrane of parietal cells and may play a role in the dynamic remodeling of the apical cytoskeleton (By similarity).
SH3 domain-containing kinase-binding protein 1 (SH3KBP1, UniProt Q96B97). Adapter protein involved in regulating diverse signal transduction pathways. Involved in the regulation of endocytosis and lysosomal degradation of ligand-induced receptor tyrosine kinases, including EGFR and MET/hepatocyte growth factor receptor, through a association with CBL and endophilins. The association with CBL, and thus the receptor internalization, may inhibited by an interaction with PDCD6IP and/or SPRY2. Involved in regulation of ligand-dependent endocytosis of the IgE receptor. Attenuates phosphatidylinositol 3-kinase activity by interaction with its regulatory subunit (By similarity). May be involved in regulation of cell adhesion; promotes the interaction between TTK2B and PDCD6IP. May be involved in the regulation of cellular stress response via the MAPK pathways through its interaction with MAP3K4. Is involved in modulation of tumor necrosis factor mediated apoptosis. Plays a role in the regulation of cell morphology and cytoskeletal organization. Required in the control of cell shape and migration.